Compound: S-Sulfinatoglutathione
KEGG compound C21787

## Properties
- Formula: C10H17N3O8S2
- Exact mass: 371.0457
- Mol weight: 371.39

## Reactions
- S-Sulfanylglutathione + Oxygen <=> S-Sulfinatoglutathione (R11946, EC 1.13.11.18)
- S-Sulfinatoglutathione + H2O <=> Glutathione + Sulfite (R11947, EC 1.13.11.18)

## Cross-references
- PubChem: 354339130
